L-leucine biosynthesis in Methanopyrus kandleri (strain AV19 / DSM 6324 / JCM 9639 / NBRC 100938)

Class: Amino-acid biosynthesis

Sub-pathway: L-leucine from 3-methyl-2-oxobutanoate
Step 1 of 4: Probable 2-isopropylmalate synthase, gene leuA (MK0391), UniProt Q8TYB1, EC 2.3.3.13
  3-methyl-2-oxobutanoate + acetyl-CoA + H2O = (2S)-2-isopropylmalate + CoA + H(+) [RHEA:21524]
  Cofactors: a divalent metal cation
  Function: Catalyzes the condensation of the acetyl group of acetyl-CoA with 3-methyl-2-oxobutanoate (2-oxoisovalerate) to form 3-carboxy-3-hydroxy-4-methylpentanoate (2-isopropylmalate).
Step 2 of 4: 3-isopropylmalate dehydratase large subunit 1, gene leuC1 (MK1440), UniProt Q8TVF2, EC 4.2.1.33
  (2R,3S)-3-isopropylmalate = (2S)-2-isopropylmalate [RHEA:32287]
  Cofactors: [4Fe-4S] cluster
  Function: Catalyzes the isomerization between 2-isopropylmalate and 3-isopropylmalate, via the formation of 2-isopropylmaleate.
  Evidence for the pathway: by sequence model
Step 2 of 4: 3-isopropylmalate dehydratase large subunit 2, gene leuC2 (MK1208), UniProt Q8TW29, EC 4.2.1.33
  (2R,3S)-3-isopropylmalate = (2S)-2-isopropylmalate [RHEA:32287]
  Cofactors: [4Fe-4S] cluster
  Function: Catalyzes the isomerization between 2-isopropylmalate and 3-isopropylmalate, via the formation of 2-isopropylmaleate.
  Evidence for the pathway: by sequence model
Step 2 of 4: 3-isopropylmalate dehydratase small subunit 1, gene leuD1 (MK0781), UniProt Q8TX94, EC 4.2.1.33
  (2R,3S)-3-isopropylmalate = (2S)-2-isopropylmalate [RHEA:32287]
Step 2 of 4: 3-isopropylmalate dehydratase small subunit 2, gene leuD2 (MK1206), UniProt Q8TW31, EC 4.2.1.33
  (2R,3S)-3-isopropylmalate = (2S)-2-isopropylmalate [RHEA:32287]
